MNXR166601: reaction in the MetaNetX namespace

Reaction: alpha-maltohexaose + alpha-D-glucose = alpha-maltoheptaose + H2O
Mass and charge balanced.
Compounds:
- alpha-maltohexaose (MNXM1093344; chebi:61953), C36H62O31, charge 0, SMILES OC[C@H]1O[C@H](O[C@H]2[C@H](O)[C@@H](O)[C@@H](O[C@H]3[C@H](O)[C@@H](O)[C@@H](O[C@H]4[C@H](O)[C@@H](O)[C@@H](O[C@H]5[C@H](O)[C@@H](O)[C@@H](O[C@H]6[C@H](O)[C@@H](O)[C@@H](O)O[C@@H]6CO)O[C@@H]5CO)O[C@@H]4CO)O[C@@H]3CO)O[C@@H]2CO)[C@H](O)[C@@H](O)[C@@H]1O
- alpha-D-glucose (MNXM1105027; chebi:17925), C6H12O6, charge 0, SMILES OC[C@H]1O[C@H](O)[C@H](O)[C@@H](O)[C@@H]1O
- alpha-maltoheptaose (MNXM1104130; chebi:61954), C42H72O36, charge 0, SMILES OC[C@H]1O[C@H](O[C@H]2[C@H](O)[C@@H](O)[C@@H](O[C@H]3[C@H](O)[C@@H](O)[C@@H](O[C@H]4[C@H](O)[C@@H](O)[C@@H](O[C@H]5[C@H](O)[C@@H](O)[C@@H](O[C@H]6[C@H](O)[C@@H](O)[C@@H](O[C@H]7[C@H](O)[C@@H](O)[C@@H](O)O[C@@H]7CO)O[C@@H]6CO)O[C@@H]5CO)O[C@@H]4CO)O[C@@H]3CO)O[C@@H]2CO)[C@H](O)[C@@H](O)[C@@H]1O
- H2O (WATER; mnx:WATER), H2O, charge 0, SMILES [H]O[H]

The same reaction in each source database:
- Rhea 29643: D-maltoheptaose + H2O = D-maltohexaose + alpha-D-glucose
